Adenosine Diphosphate Ribose
Mus musculus, Comparative Toxicogenomics Database, MeSH D000246

Adenosine Diphosphate Ribose results in increased activity of protein:
- Trpm2 (PMID 33309544)

Interactions in context:
- NOS1 protein affects the reaction [1-Methyl-4-phenyl-1,2,3,6-tetrahydropyridine results in increased ribosylation of Adenosine Diphosphate Ribose] (PMID 10318960)
- 4-amylcinnamoylanthranilic acid inhibits the reaction [Adenosine Diphosphate Ribose results in increased activity of TRPM2 protein] (PMID 33309544)
- 4-amylcinnamoylanthranilic acid inhibits the reaction [[Buthionine Sulfoximine co-treated with Adenosine Diphosphate Ribose] results in increased activity of TRPM2 protein] (PMID 33309544)
- [Buthionine Sulfoximine co-treated with Adenosine Diphosphate Ribose] results in increased activity of TRPM2 protein (PMID 33309544)
- Glutathione inhibits the reaction [Adenosine Diphosphate Ribose results in increased activity of TRPM2 protein] (PMID 33309544)
- Glutathione inhibits the reaction [[Buthionine Sulfoximine co-treated with Adenosine Diphosphate Ribose] results in increased activity of TRPM2 protein] (PMID 33309544)
- TRPM2 protein promotes the reaction [Adenosine Diphosphate Ribose results in increased uptake of Calcium] (PMID 20878536)

Effects on cell and tissue processes:
- [tris(chloroethyl)phosphate affects ADP metabolic process] which results in increased abundance of Adenosine Diphosphate Ribose, in Liver (PMID 35780845)
- [furan affects xenobiotic metabolic process] which results in decreased abundance of Adenosine Diphosphate Ribose, in Liver (PMID 32251705)
- rhodioloside inhibits the reaction [[furan affects xenobiotic metabolic process] which results in decreased abundance of Adenosine Diphosphate Ribose], in Liver (PMID 32251705)
